Spermidine biosynthesis in Thermotoga maritima (strain ATCC 43589 / DSM 3109 / JCM 10099 / NBRC 100826 / MSB8)

Class: Amine and polyamine biosynthesis

Sub-pathway: spermidine from putrescine
Step 1 of 1: Polyamine aminopropyltransferase, gene speE (TM_0654), UniProt Q9WZC2, EC 2.5.1.16
  S-adenosyl 3-(methylsulfanyl)propylamine + putrescine = S-methyl-5'-thioadenosine + spermidine + H(+) [RHEA:12721] PMID:11731804, PMID:17585781
  Regulation: Strongly inhibited by S-adenosyl-1,8-diamino-3-thiooctane.
  Location: Cytoplasm
  Function: Catalyzes the irreversible transfer of a propylamine group from the amino donor S-adenosylmethioninamine (decarboxy-AdoMet) to putrescine (1,4-diaminobutane) to yield spermidine. It has lower affinity and lower activity towards 1,3-diaminopropane, cadaverine (1,5-diaminopentane), agmatine, norspermidine and spermidine (in vitro).
  Evidence for the pathway: by sequence model
